Chlorophyll biosynthesis in Synechococcus sp. (strain CC9902)

Class: Porphyrin-containing compound metabolism

Member: Glutamyl-tRNA reductase, gene hemA (Syncc9902_1228), UniProt Q3AXK4, EC 1.2.1.70
  (S)-4-amino-5-oxopentanoate + tRNA(Glu) + NADP(+) = L-glutamyl-tRNA(Glu) + NADPH + H(+) [RHEA:12344]
  Evidence for the pathway: by sequence model
Member: Porphobilinogen deaminase, gene hemC (Syncc9902_1680), UniProt Q3AWQ4, EC 2.5.1.61
  4 porphobilinogen + H2O = hydroxymethylbilane + 4 NH4(+) [RHEA:13185]
  Cofactors: dipyrromethane
  Evidence for the pathway: by sequence model
Member: Glutamate-1-semialdehyde 2,1-aminomutase, gene hemL (Syncc9902_1701), UniProt Q3AWP4, EC 5.4.3.8
  (S)-4-amino-5-oxopentanoate = 5-aminolevulinate [RHEA:14265]
  Cofactors: pyridoxal 5'-phosphate
  Location: Cytoplasm
  Evidence for the pathway: by sequence model
